One subsystem of iECOK1_1307, a genome-scale metabolic model of Escherichia coli IHE3034: 140 reactions and 77 genes.

- 2',3'-Cyclic UMP + H2O -> 3 UMP + H+ in the periplasm. 2',3'-cyclic-nucleotide phosphodiesterase (UMP) (periplasm) (EC 3.1.4.16), encoded by cpdB. Rhea 27879, 27881; KEGG R03538; MetaNetX MNXR94723.
- 3 UMP + H2O -> Phosphate + Uridine in the periplasm. 3'-nucleotidase (UMP) (periplasm) (EC 3.1.3.6), encoded by cpdB. Rhea 27891, 27890; KEGG R01877; MetaNetX MNXR94932.
- 2',3'-Cyclic CMP + H2O -> 3 CMP + H+ in the periplasm. 2',3'-cyclic-nucleotide phosphodiesterase (CMP) (periplasm) (EC 3.1.4.16), encoded by cpdB. Rhea 27882, 27884; KEGG R03929; MetaNetX MNXR94724.
- 3 CMP + H2O -> Cytidine + Phosphate in the periplasm. 3'-nucleotidase (CMP) (periplasm) (EC 3.1.3.6), encoded by cpdB. Rhea 27895, 27897; KEGG R02370; MetaNetX MNXR94934.
- 2',3'-Cyclic AMP + H2O -> 3 AMP + H+ in the periplasm. 2',3'-cyclic-nucleotide phosphodiesterase (AMP) (periplasm) (EC 3.1.4.16), encoded by cpdB. Rhea 27886, 27887; KEGG R03537; MetaNetX MNXR94722.
- 3 AMP + H2O -> Adenosine + Phosphate in the periplasm. 3'-nucleotidase (AMP) (periplasm) (EC 3.1.3.6), encoded by cpdB. Rhea 27901, 27899; KEGG R01562; MetaNetX MNXR94935.
- 2',3'-Cyclic GMP + H2O -> Guanosine 3 phosphate + H+ in the periplasm. 2',3'-cyclic-nucleotide phosphodiesterase (GMP) (periplasm) (EC 3.1.4.16), encoded by cpdB. Rhea 27858, 27860; KEGG R05135; MetaNetX MNXR94725.
- Guanosine 3 phosphate + H2O -> Guanosine + Phosphate in the periplasm. 3'-nucleotidase (GMP) (periplasm) (EC 3.1.3.6), encoded by cpdB. Rhea 27864, 27865; KEGG R02148; MetaNetX MNXR94936.
- AMP + ATP <-> 2 ADP in the cytosol. Adenylate kinase (EC 2.7.4.3), encoded by adk. Rhea 12975, 12973; KEGG R00127; MetaNetX MNXR95450.
- AMP + GTP <-> ADP + GDP in the cytosol. Adentylate kinase (GTP) (EC 2.7.4.10, 2.7.4.4), encoded by adk. Rhea 29865, 29863; MetaNetX MNXR95452.
- ATP -> CAMP + Diphosphate in the cytosol. Adenylate cyclase (EC 4.6.1.1), encoded by cyaA. Rhea 15389, 15390; KEGG R00089; MetaNetX MNXR95444.
- CAMP + H2O -> AMP + H+ in the cytosol. 3',5'-cyclic-nucleotide phosphodiesterase (EC 3.1.4.53, 3.1.4.17), encoded by dos. Rhea 25278, 25280; KEGG R00191; MetaNetX MNXR95886.
- ADPribose + H2O -> AMP + 2 H+ + Alpha-D-Ribose 5-phosphate in the cytosol. ADPribose diphosphatase (EC 3.6.1.13), encoded by nudE or ECOK1_3462. MetaNetX MNXR95480.
- AMP + H2O -> Adenine + Alpha-D-Ribose 5-phosphate in the cytosol. AMP nucleosidase (EC 3.2.2.4), encoded by amn. MetaNetX MNXR95827.
- Adenine + H2O + H+ -> Hypoxanthine + Ammonium in the cytosol. Adenine deaminase (EC 3.5.4.2), encoded by ade. Rhea 23690, 23689; KEGG R01244; MetaNetX MNXR95443.
- H2O + Hypoxanthine + Nicotinamide adenine dinucleotide -> H+ + Nicotinamide adenine dinucleotide - reduced + Xanthine in the cytosol. Hypoxanthine dehydrogenase (EC 1.17.1.4), encoded by xdhA and xdhB and xdhC. Rhea 24671, 24672; KEGG R01768; MetaNetX MNXR100747.
- Phosphate + Xanthosine <-> Alpha-D-Ribose 1-phosphate + Xanthine in the cytosol. Purine-nucleoside phosphorylase (Xanthosine) (EC 2.4.2.1, 2.4.2.-), encoded by xapA. Rhea 27639, 27638; KEGG R02297; MetaNetX MNXR103349.
- Adenosine + Phosphate <-> Adenine + Alpha-D-Ribose 1-phosphate in the cytosol. Purine-nucleoside phosphorylase (Adenosine) (EC 2.4.2.1), encoded by deoD. Rhea 27644, 27645; KEGG R01561; MetaNetX MNXR103343.
- Adenine + 5-Phospho-alpha-D-ribose 1-diphosphate -> AMP + Diphosphate in the cytosol. Adenine phosphoribosyltransferase (EC 2.4.2.8, 2.4.2.7), encoded by apt. Rhea 16610, 16612; KEGG R00190; MetaNetX MNXR95482.
- Deoxyadenosine + Phosphate <-> 2-Deoxy-D-ribose 1-phosphate + Adenine in the cytosol. Purine-nucleoside phosphorylase (Deoxyadenosine) (EC 2.4.2.1), encoded by deoD. Rhea 27743, 27742; KEGG R02557; MetaNetX MNXR103344.
- Deoxyuridine + Phosphate <-> 2-Deoxy-D-ribose 1-phosphate + Uracil in the cytosol. Deoxyuridine phosphorylase (EC 2.4.2.3, 2.4.2.1, 2.4.2.4, 2.4.2.2), encoded by deoA or deoD. Rhea 22825, 22824; KEGG R02484; MetaNetX MNXR97818.
- Deoxyguanosine + Phosphate <-> 2-Deoxy-D-ribose 1-phosphate + Guanine in the cytosol. Purine-nucleoside phosphorylase (Deoxyguanosine) (EC 2.4.2.1, 2.4.2.4), encoded by xapA or deoD. Rhea 27741, 27738; KEGG R01969; MetaNetX MNXR103346.
- Deoxyinosine + Phosphate <-> 2-Deoxy-D-ribose 1-phosphate + Hypoxanthine in the cytosol. Purine-nucleoside phosphorylase (Deoxyinosine) (EC 2.4.2.1, 2.4.2.4), encoded by xapA or deoD. Rhea 27750, 27751; KEGG R02748; MetaNetX MNXR103348.
- Phosphate + Thymidine <-> 2-Deoxy-D-ribose 1-phosphate + Thymine in the cytosol. Thymidine phosphorylase (EC 2.4.2.4, 2.4.2.2), encoded by deoA. Rhea 16040, 16038; KEGG R01570; MetaNetX MNXR104887.
- Hypoxanthine + 5-Phospho-alpha-D-ribose 1-diphosphate -> IMP + Diphosphate in the cytosol. Hypoxanthine phosphoribosyltransferase (Hypoxanthine) (EC 2.4.2.8), encoded by gpt or hpt. Rhea 17976, 17974; KEGG R01132; MetaNetX MNXR100752.
- H2O + IMP -> Inosine + Phosphate in the cytosol. 5'-nucleotidase (IMP) (EC 3.1.3.5, 3.1.3.99), encoded by surE. Rhea 27721, 27718; KEGG R01126; MetaNetX MNXR102030.
- H2O + Inosine -> Hypoxanthine + D-Ribose in the cytosol. Inosine hydrolase (EC 3.2.2.8, 3.2.2.2, 3.2.2.1), encoded by rihC. Rhea 16658, 16657; KEGG R01770; MetaNetX MNXR100844.
- Inosine + Phosphate <-> Hypoxanthine + Alpha-D-Ribose 1-phosphate in the cytosol. Purine-nucleoside phosphorylase (Inosine) (EC 2.4.2.15, 2.4.2.1), encoded by xapA or deoD. Rhea 27649, 27647; KEGG R01863; MetaNetX MNXR103347.
- Guanosine + Phosphate <-> Guanine + Alpha-D-Ribose 1-phosphate in the cytosol. Purine-nucleoside phosphorylase (Guanosine) (EC 2.4.2.15, 2.4.2.1), encoded by xapA or deoD. Rhea 13236, 13234; KEGG R02147; MetaNetX MNXR103345.
- Guanine + H2O + H+ -> Ammonium + Xanthine in the cytosol. Guanine deaminase (EC 3.5.4.3), encoded by guaD. Rhea 14665, 14667; KEGG R01676; MetaNetX MNXR100464.
- H2O + Nicotinamide adenine dinucleotide + Xanthine -> H+ + Nicotinamide adenine dinucleotide - reduced + Urate in the cytosol. Xanthine dehydrogenase (EC 1.17.1.4), encoded by xdhA and xdhB and xdhC. Rhea 16669, 16670; KEGG R02103; MetaNetX MNXR105225.
- 5-Phospho-alpha-D-ribose 1-diphosphate + Xanthine -> Diphosphate + Xanthosine 5'-phosphate in the cytosol. Xanthine phosphoribosyltransferase (EC 2.4.2.8, 2.4.2.22), encoded by gpt. Rhea 10800, 10803; KEGG R02142; MetaNetX MNXR105243.
- H2O + Xanthosine 5'-phosphate -> Phosphate + Xanthosine in the cytosol. 5'-nucleotidase (XMP) (EC 3.1.3.5), encoded by surE. Rhea 28532, 28530; KEGG R02719; MetaNetX MNXR102029.
- H2O + Xanthosine -> D-Ribose + Xanthine in the cytosol. Xanthosine hydrolase (EC 3.2.2.1), encoded by rihC. Rhea 27994, 27995; KEGG R02143; MetaNetX MNXR105245.
- Guanine + 5-Phospho-alpha-D-ribose 1-diphosphate -> GMP + Diphosphate in the cytosol. Guanine phosphoribosyltransferase (EC 2.4.2.8, 2.4.2.7, 2.4.2.22), encoded by gpt or hpt. Rhea 25427, 25426; KEGG R01229; MetaNetX MNXR100409.
- ATP + GMP <-> ADP + GDP in the cytosol. Guanylate kinase (GMP:ATP) (EC 2.7.4.8), encoded by gmk. Rhea 20783, 20782; KEGG R00332; MetaNetX MNXR100144.
- GMP + H2O -> Guanosine + Phosphate in the cytosol. 5'-nucleotidase (GMP) (EC 3.1.3.5), encoded by surE. Rhea 27715, 27716; KEGG R01227; MetaNetX MNXR100381.
- ATP + Guanosine -> ADP + GMP + H+ in the cytosol. Guanosine kinase (EC 2.7.1.73), encoded by gsk. Rhea 27711, 27710; KEGG R01228; MetaNetX MNXR100432.
- Phosphate + Uridine <-> Alpha-D-Ribose 1-phosphate + Uracil in the cytosol. Pyrimidine-nucleoside phosphorylase (uracil) (EC 2.4.2.3, 2.4.2.2), encoded by udp. Rhea 24391, 24388; KEGG R01876; MetaNetX MNXR103377.
- 5,6-dihydrouracil + Nicotinamide adenine dinucleotide <-> H+ + Nicotinamide adenine dinucleotide - reduced + Uracil in the cytosol. Dihydrouracil dehydrogenase (NAD) (EC 1.3.1.1), encoded by ECOK1_2377 and ECOK1_2376. Rhea 20189, 20192; KEGG R00977; MetaNetX MNXR97816.
- H+ + Nicotinamide adenine dinucleotide - reduced + O2 + Uracil -> Nicotinamide adenine dinucleotide + Ureidoacrylate peracid in the cytosol. Pyrimidine oxygenase, encoded by ECOK1_1064 and ECOK1_1059. MetaNetX MNXR103383.
- H2O + Ureidoacrylate peracid -> Carbamate + H+ + Peroxyaminoacrylate in the cytosol. Peroxyureidoacrylate hydrolase (EC 3.5.1.110), encoded by ECOK1_1063. Rhea 31592, 31594; KEGG R09947; MetaNetX MNXR105143.
- Carbamate + 2 H+ -> CO2 + Ammonium in the cytosol. Carbamate deaminase (EC 4.2.1.104, 3.5.1.110), spontaneous (no gene). Rhea 15652, 15651; KEGG R07316; MetaNetX MNXR96481.
- Nicotinamide adenine dinucleotide - reduced + Peroxyaminoacrylate -> 3-Aminoacrylate + H2O + Nicotinamide adenine dinucleotide in the cytosol. Peroxyaminoacrylate reductase, encoded by ECOK1_1062. MetaNetX MNXR103056.
- 3-Aminoacrylate + H2O + H+ -> Malonate semialdehyde + Ammonium in the cytosol. 3-aminoacrylate hydrolase (EC 3.5.1.-), encoded by ECOK1_1061. Rhea 34948, 34947; KEGG R09983; MetaNetX MNXR94854.
- H+ + Malonate semialdehyde + Nicotinamide adenine dinucleotide phosphate - reduced -> 3-Hydroxypropanoate + Nicotinamide adenine dinucleotide phosphate in the cytosol. Malonic semialdehyde reductase (EC 1.1.1.298, 1.1.1.-), encoded by ECOK1_1060 or ECOK1_1692. Rhea 26439, 26438; KEGG R09289; MetaNetX MNXR101737.
- 5-Phospho-alpha-D-ribose 1-diphosphate + Uracil -> Diphosphate + UMP in the cytosol. Uracil phosphoribosyltransferase (EC 2.4.2.9), encoded by upp. Rhea 13018, 13019; KEGG R00966; MetaNetX MNXR105142.
- H2O + UMP -> Phosphate + Uridine in the cytosol. 5'-nucleotidase (UMP) (EC 3.1.3.5), encoded by surE or yjjG. Rhea 29362, 29360; KEGG R00963; MetaNetX MNXR102032.
- GTP + Uridine -> GDP + H+ + UMP in the cytosol. Uridine kinase (GTP:Uridine) (EC 2.7.1.48), encoded by udk. Rhea 27650, 27651; KEGG R00968; MetaNetX MNXR105163.
- ATP + UMP <-> ADP + UDP in the cytosol. UMP kinase (EC 2.7.4.4, 2.7.4.22, 2.7.4.14), encoded by cmk or pyrH. Rhea 24400, 24402; KEGG R00158; MetaNetX MNXR105118.
- ATP + Inosine -> ADP + H+ + IMP in the cytosol. Insosine kinase (EC 2.7.1.73), encoded by gsk. Rhea 21142, 21143; KEGG R01131; MetaNetX MNXR100845.
- 2 ATP + H+ -> P1,P4-Bis(5'-adenosyl) tetraphosphate + Diphosphate in the cytosol. Ap4A synthetase (EC 2.7.7), encoded by lysS. Rhea 34936, 34935; MetaNetX MNXR95858.
- P1,P4-Bis(5'-adenosyl) tetraphosphate + H2O -> 2 ADP + 2 H+ in the cytosol. Ap4A hydrolase (EC 3.6.1.41), encoded by apaH. Rhea 24254, 24253; KEGG R00125; MetaNetX MNXR95856.
- P1,P5-Bis(5'-adenosyl) pentaphosphate + H2O -> ADP + ATP + 2 H+ in the cytosol. Ap5A hydrolase (EC 3.6.1.61), encoded by apaH. Rhea 30528, 30530; KEGG R09880; MetaNetX MNXR95859.
- ATP + H2O + H+ -> ITP + Ammonium in the cytosol. ATP amine hydrolysis (spontaneous) (EC 3.5.4.17, 3.5.4.18), spontaneous (no gene). Rhea 13038, 13040; KEGG R00088; MetaNetX MNXR96130.
- AMP + ITP <-> ADP + IDP in the cytosol. Adentylate kinase (ITP), encoded by adk. Rhea 29868, 29870; MetaNetX MNXR95453.
- H2O + ITP -> H+ + IDP + Phosphate in the cytosol. Nucleoside-triphosphatase (ITP) (EC 3.6.1.5), encoded by rsgA or ECOK1_4964. Rhea 28331, 28332; KEGG R00719; MetaNetX MNXR100892.
- H2O + ITP -> H+ + IMP + Diphosphate in the cytosol. Nucleoside triphosphate pyrophosphorylase (itp) (EC 3.6.1.8, 3.6.1.-, 3.6.1.9), encoded by rdgB. Rhea 29399, 29402; KEGG R00720; MetaNetX MNXR102056.
- CMP + H2O -> Cytosine + Alpha-D-Ribose 5-phosphate in the cytosol. CMP nucleosidase (EC 3.2.2.10), no gene assigned. MetaNetX MNXR96804.
- Cytosine + H2O + H+ -> Ammonium + Uracil in the cytosol. Cytosine deaminase (EC 3.5.4.1), encoded by codA. Rhea 20605, 20606; KEGG R00974; MetaNetX MNXR96927.
- ATP + CMP <-> ADP + CDP in the cytosol. Cytidylate kinase (CMP) (EC 2.7.4.25, 2.7.4.14), encoded by cmk. Rhea 11603, 11601; KEGG R00512; MetaNetX MNXR97047.
- ATP + CDP <-> ADP + CTP in the cytosol. Nucleoside-diphosphate kinase (ATP:CDP) (EC 2.7.4.6), encoded by ndk or adk. Rhea 25240, 25239; KEGG R00570; MetaNetX MNXR101936.
- CTP + H2O -> CDP + H+ + Phosphate in the cytosol. Nucleoside-triphosphatase (CTP) (EC 3.6.1.5, 3.6.1.15), encoded by rsgA. Rhea 29389, 29387; KEGG R00569; MetaNetX MNXR102045.
- CDP + Reduced thioredoxin -> DCDP + H2O + Oxidized thioredoxin in the cytosol. Ribonucleoside-diphosphate reductase (CDP) (EC 1.17.4.1), encoded by ((nrdA and nrdB) and trx) or ((nrdA and nrdB) and ECOK1_2926). KEGG R02024; MetaNetX MNXR104064.
- ATP + DCMP <-> ADP + DCDP in the cytosol. Cytidylate kinase (dCMP) (EC 2.7.4.13, 2.7.4.14, 2.7.4.25), encoded by cmk. Rhea 25096, 25094; KEGG R01665; MetaNetX MNXR97053.
- ATP + DCDP <-> ADP + DCTP in the cytosol. Nucleoside-diphosphate kinase (ATP:dCDP) (EC 2.7.4.6), encoded by adk or ndk. Rhea 27678, 27681; KEGG R02326; MetaNetX MNXR101939.
- DCTP + H2O + H+ -> DUTP + Ammonium in the cytosol. DCTP deaminase (EC 3.5.4.13), encoded by dcd. Rhea 22683, 22681; KEGG R02325; MetaNetX MNXR97201.
- DUTP + H2O -> DUMP + H+ + Diphosphate in the cytosol. DUTP diphosphatase (EC 3.6.1.-, 3.6.1.23, 3.6.1.9), encoded by dut or ECOK1_2487. Rhea 10251, 10249; KEGG R02100; MetaNetX MNXR97822.
- DUMP + H2O -> Deoxyuridine + Phosphate in the cytosol. 5'-nucleotidase (dUMP) (EC 3.1.3.5, 3.1.3.89), encoded by yfbR or surE or yjjG. Rhea 29358, 29355; KEGG R02102; MetaNetX MNXR102028.
- ATP + Deoxyuridine -> ADP + DUMP + H+ in the cytosol. Deoxyuridine kinase (ATP:Deoxyuridine) (EC 2.7.1.145, 2.7.1.21), encoded by tdk. Rhea 28209, 28206; KEGG R02099; MetaNetX MNXR97817.
- DUMP + 5,10-Methylenetetrahydrofolate -> 7,8-Dihydrofolate + DTMP in the cytosol. Thymidylate synthase (EC 2.1.1.45), encoded by thyA. Rhea 12106, 12104; KEGG R02101; MetaNetX MNXR104889.
- ATP + DTMP <-> ADP + DTDP in the cytosol. DTMP kinase (EC 2.7.4.13, 2.7.4.12, 2.7.4.9), encoded by tmk. Rhea 13520, 13518; KEGG R02094; MetaNetX MNXR97804.
- ATP + DTDP <-> ADP + DTTP in the cytosol. Nucleoside-diphosphate kinase (ATP:dTDP) (EC 2.7.4.6), encoded by adk or ndk. Rhea 27682, 27684; KEGG R02093; MetaNetX MNXR101937.
- DTTP + H2O -> DTMP + H+ + Diphosphate in the cytosol. Nucleoside triphosphate pyrophosphorylase (dttp) (EC 3.6.1.19, 3.6.1.9), encoded by ECOK1_3155 or ECOK1_2487. Rhea 28537, 28534; KEGG R11323; MetaNetX MNXR97809.
- DTMP + H2O -> Phosphate + Thymidine in the cytosol. 5'-nucleotidase (dTMP) (EC 3.1.3.35, 3.1.3.89, 3.1.3.5), encoded by yfbR or surE or yjjG. Rhea 11081, 11083; KEGG R01569; MetaNetX MNXR102035.
- ATP + Thymidine -> ADP + DTMP + H+ in the cytosol. Thymidine kinase (ATP:thymidine) (EC 2.7.1.145, 2.7.1.21), encoded by tdk. Rhea 19130, 19132; KEGG R01567; MetaNetX MNXR104885.
- ATP + DUMP <-> ADP + DUDP in the cytosol. Uridylate kinase (dUMP) (EC 2.7.4.13, 2.7.4.4, 2.7.4.9), encoded by pyrH. Rhea 30658, 30655; KEGG R02098; MetaNetX MNXR105160.
- ATP + DUDP <-> ADP + DUTP in the cytosol. Nucleoside-diphosphate kinase (ATP:dUDP) (EC 2.7.4.6), encoded by ndk or adk. Rhea 28584, 28583; KEGG R02331; MetaNetX MNXR101938.
- DCTP + H2O -> DCMP + H+ + Diphosphate in the cytosol. Nucleoside triphosphate pyrophosphorylase (dctp) (EC 3.6.1.9, 3.6.1.12, 3.6.1.65), encoded by ECOK1_3155 or ECOK1_2487 or nudG. Rhea 22637, 22636; KEGG R01668; MetaNetX MNXR97203.
- DCMP + H2O -> Deoxycytidine + Phosphate in the cytosol. 5'-nucleotidase (dCMP) (EC 3.1.3.5, 3.1.3.89), encoded by surE or yfbR. Rhea 29364, 29365; KEGG R01664; MetaNetX MNXR102033.
- Deoxycytidine + H2O + H+ -> Deoxyuridine + Ammonium in the cytosol. Deoxycytidine deaminase (EC 3.5.4.5), encoded by cdd. Rhea 13436, 13434; KEGG R02485; MetaNetX MNXR97207.
- CDP + Glutaredoxin (reduced) -> DCDP + Glutaredoxin (oxidized) + H2O in the cytosol. Ribonucleoside-diphosphate reductase (CDP) (glutaredoxin), encoded by (grxA and (nrdE and nrdF)) or (grxC and (nrdE and nrdF)) or (ECOK1_1773 and (nrdE and nrdF)) or (grxB and (nrdE and nrdF)). MetaNetX MNXR104065.
- CTP + H2O -> CMP + H+ + Diphosphate in the cytosol. Nucleoside triphosphate pyrophosphorylase (ctp) (EC 3.6.1.8, 3.6.1.9, 3.6.1.65), encoded by nudG or ECOK1_3155. Rhea 27765, 27763; KEGG R00515; MetaNetX MNXR102053.
- CTP + 2 Flavodoxin reduced + 2 H+ -> DCTP + 2 Flavodoxin semi oxidized + H2O in the cytosol. Ribonucleoside-triphosphate reductase (CTP) (flavodoxin), encoded by (fldA and fpr and nrdD and nrdG) or (fldB and fpr and nrdD and nrdG) or (fldA and nrdD) or (fldB and nrdD). MetaNetX MNXR104078.
- GTP + H2O + H+ -> Ammonium + XTP in the cytosol. GTP amine hydrolysis (spontaneous), spontaneous (no gene). MetaNetX MNXR100459.
- H2O + XTP -> H+ + Phosphate + XDP in the cytosol. Nucleoside-triphosphatase (XTP) (EC 3.6.1), encoded by ECOK1_4964. Rhea 28406, 28409; MetaNetX MNXR102041.
- H2O + XTP -> H+ + Diphosphate + Xanthosine 5'-phosphate in the cytosol. Nucleoside triphosphate pyrophosphorylase (xtp) (EC 3.6.1.66, 3.6.1.-), encoded by rdgB. Rhea 28613, 28610; KEGG R02720; MetaNetX MNXR102051.
- GTP -> 3',5'-Cyclic GMP + Diphosphate in the cytosol. Guanylate cyclase (EC 4.6.1.2, 4.6.1.1), no gene assigned. Rhea 13668, 13667; KEGG R00434; MetaNetX MNXR100463.
- 3',5'-Cyclic GMP + H2O -> GMP + H+ in the cytosol. 3',5'-cyclic-nucleotide phosphodiesterase (EC 3.1.4.35, 3.1.4.17), encoded by dos. Rhea 16957, 16958; KEGG R01234; MetaNetX MNXR100078.
- P1,P4-Bis(5'-guanosyl) tetraphosphate + H2O -> 2 GDP + 2 H+ in the cytosol. Gp4G hydrolase, encoded by apaH. Rhea 30204, 30205; MetaNetX MNXR100398.
- ATP + GDP <-> ADP + GTP in the cytosol. Nucleoside-diphosphate kinase (ATP:GDP) (EC 2.7.4.6), encoded by adk or ndk. Rhea 27689, 27686; KEGG R00330; MetaNetX MNXR96119.
- ATP + UDP <-> ADP + UTP in the cytosol. Nucleoside-diphosphate kinase (ATP:UDP) (EC 2.7.4.6), encoded by adk or ndk. Rhea 25101, 25098; KEGG R00156; MetaNetX MNXR101935.
- H2O + UTP -> H+ + Diphosphate + UMP in the cytosol. Nucleoside triphosphate pyrophosphorylase (utp) (EC 3.6.1.8, 3.6.1.9), encoded by ECOK1_3155. Rhea 29397, 29398; KEGG R00662; MetaNetX MNXR102055.
- 2 Flavodoxin reduced + 2 H+ + UTP -> DUTP + 2 Flavodoxin semi oxidized + H2O in the cytosol. Ribonucleoside-triphosphate reductase (UTP) (flavodoxin), encoded by (fldA and fpr and nrdD and nrdG) or (fldB and fpr and nrdD and nrdG) or (fldA and nrdD) or (fldB and nrdD). MetaNetX MNXR104081.
- DCMP + H2O -> Deoxycytidine + Phosphate in the periplasm. 5'-nucleotidase (dCMP) (EC 3.1.3.5, 3.1.3.89), encoded by ushA or aphA. Rhea 29364, 29365; KEGG R01664; MetaNetX MNXR102033.
- CMP + H2O -> Cytidine + Phosphate in the cytosol. 5'-nucleotidase (CMP) (EC 3.1.3.5, 3.1.3.91), encoded by surE. Rhea 29370, 29368; KEGG R00511; MetaNetX MNXR102034.
- Cytidine + H2O + H+ -> Ammonium + Uridine in the cytosol. Cytidine deaminase (EC 3.5.4.5), encoded by cdd. Rhea 16069, 16070; KEGG R01878; MetaNetX MNXR97039.
- Cytidine + GTP -> CMP + GDP + H+ in the cytosol. Cytidine kinase (GTP) (EC 2.7.1.48, 2.7.1.213), encoded by udk. Rhea 28165, 28164; KEGG R00517; MetaNetX MNXR97042.
- CMP + H2O -> Cytidine + Phosphate in the periplasm. 5'-nucleotidase (CMP) (EC 3.1.3.5, 3.1.3.91), encoded by ushA or aphA. Rhea 29370, 29368; KEGG R00511; MetaNetX MNXR102034.
- DTMP + H2O -> Phosphate + Thymidine in the periplasm. 5'-nucleotidase (dTMP) (EC 3.1.3.35, 3.1.3.89, 3.1.3.5), encoded by ushA or aphA. Rhea 11081, 11083; KEGG R01569; MetaNetX MNXR102035.
- DAMP + H2O -> Deoxyadenosine + Phosphate in the periplasm. 5'-nucleotidase (dAMP) (EC 3.1.3.5, 3.1.3.89), encoded by ushA or aphA. Rhea 29371, 29374; KEGG R02088; MetaNetX MNXR102036.
- AMP + H2O -> Adenosine + Phosphate in the cytosol. 5'-nucleotidase (AMP) (EC 3.1.3.5), encoded by surE. Rhea 29376, 29378; KEGG R00183; MetaNetX MNXR102037.
- Adenosine + H2O + H+ -> Inosine + Ammonium in the cytosol. Adenosine deaminase (EC 3.5.4.4), encoded by add. Rhea 24411, 24408; KEGG R01560; MetaNetX MNXR95432.
- Adenosine + ATP -> ADP + AMP + H+ in the cytosol. Adenosine kinase (EC 2.7.1.74, 2.7.1.20), encoded by adk. Rhea 20827, 20824; KEGG R00185; MetaNetX MNXR95456.
- AMP + H2O -> Adenosine + Phosphate in the periplasm. 5'-nucleotidase (AMP) (EC 3.1.3.5), encoded by ushA or aphA. Rhea 29376, 29378; KEGG R00183; MetaNetX MNXR102037.
- DGMP + H2O -> Deoxyguanosine + Phosphate in the periplasm. 5'-nucleotidase (dGMP) (EC 3.1.3.5, 3.1.3.89), encoded by ushA or aphA. Rhea 29382, 29380; KEGG R01968; MetaNetX MNXR102038.
- GMP + H2O -> Guanosine + Phosphate in the periplasm. 5'-nucleotidase (GMP) (EC 3.1.3.5), encoded by ushA or aphA. Rhea 27715, 27716; KEGG R01227; MetaNetX MNXR100381.
- ATP + H+ + Nicotinate D-ribonucleotide <-> Deamino-NAD+ + Diphosphate in the cytosol. Nicotinate-nucleotide adenylyltransferase (EC 2.7.7.18, 2.7.7.1), encoded by nadD. Rhea 22863, 22861; KEGG R03005; MetaNetX MNXR101978.
- GTP + H2O -> GDP + H+ + Phosphate in the cytosol. Nucleoside-triphosphatase (GTP) (EC 3.6.1.5, 3.6.5.5, 3.6.1.15, 3.6.5.3, 3.6.5.1, 3.6.5.2, 3.6.5.6, 3.6.5.4), encoded by rsgA. Rhea 19669, 19671; KEGG R00335; MetaNetX MNXR102043.
- GTP + H2O -> GDP + H+ + Phosphate in the periplasm. Nucleoside-triphosphatase (GTP) (periplasm) (EC 3.6.1.5, 3.6.5.5, 3.6.1.15, 3.6.5.3, 3.6.5.1, 3.6.5.2, 3.6.5.6, 3.6.5.4), encoded by appA. Rhea 19669, 19671; KEGG R00335; MetaNetX MNXR102043.
- GTP + H2O -> GMP + H+ + Diphosphate in the cytosol. Nucleoside triphosphate pyrophosphorylase (gtp) (EC 3.6.1.8, 3.6.1.-, 3.6.1.9), encoded by mutT or ECOK1_3155. Rhea 29391, 29392; KEGG R00426; MetaNetX MNXR102052.
- H2O + Xanthosine 5'-phosphate -> Phosphate + Xanthosine in the periplasm. 5'-nucleotidase (XMP) (EC 3.1.3.5), encoded by ushA or aphA. Rhea 28532, 28530; KEGG R02719; MetaNetX MNXR102029.
- H2O + IMP -> Inosine + Phosphate in the periplasm. 5'-nucleotidase (IMP) (EC 3.1.3.5, 3.1.3.99), encoded by ushA or aphA. Rhea 27721, 27718; KEGG R01126; MetaNetX MNXR102030.
- DIMP C10H12N4O7P + H2O -> Deoxyinosine + Phosphate in the periplasm. 5'-nucleotidase (dIMP) (periplasm), encoded by ushA or aphA. Rhea 29386, 29384; MetaNetX MNXR102031.
- DUMP + H2O -> Deoxyuridine + Phosphate in the periplasm. 5'-nucleotidase (dUMP) (EC 3.1.3.5, 3.1.3.89), encoded by ushA or aphA. Rhea 29358, 29355; KEGG R02102; MetaNetX MNXR102028.
- ATP + H2O -> AMP + H+ + Diphosphate in the cytosol. Nucleoside triphosphate pyrophosphorylase (atp) (EC 3.6.1.8, 3.6.1.9), encoded by ECOK1_3155. Rhea 14248, 14247; KEGG R00087; MetaNetX MNXR102054.
- GTP + H2O -> Guanosine + Inorganic triphosphate in the cytosol. Nucleoside triphosphate tripolyhydrolase, encoded by dgt. Rhea 30562, 30559; MetaNetX MNXR102058.
- H2O + UMP -> Phosphate + Uridine in the periplasm. 5'-nucleotidase (UMP) (EC 3.1.3.5), encoded by ushA or aphA. Rhea 29362, 29360; KEGG R00963; MetaNetX MNXR102032.
- ADP + Reduced thioredoxin -> DADP + H2O + Oxidized thioredoxin in the cytosol. Ribonucleoside-diphosphate reductase (ADP) (EC 1.17.4.1), encoded by ((nrdA and nrdB) and ECOK1_2926) or ((nrdA and nrdB) and trx). KEGG R02017; MetaNetX MNXR104060.
- ATP + DAMP <-> ADP + DADP in the cytosol. Deoxyadenylate kinase (EC 2.7.4.11, 2.7.4.13, 2.7.4.3), encoded by adk. Rhea 23100, 23103; KEGG R01547; MetaNetX MNXR96117.
- ATP + DADP <-> ADP + DATP in the cytosol. Nucleoside-diphosphate kinase (ATP:dADP) (EC 2.7.4.6), encoded by adk or ndk. Rhea 27675, 27674; KEGG R01137; MetaNetX MNXR101940.
- DATP + H2O + H+ -> DITP(4-) + Ammonium in the cytosol. DATP amine hydrolysis (spontaneous), spontaneous (no gene). MetaNetX MNXR97174.
- DITP(4-) + H2O -> DIDP; 2'-deoxyinosine-5'-diphosphate(3-) + H+ + Phosphate in the cytosol. Nucleoside-triphosphatase (dITP), encoded by ECOK1_4964. Rhea 30862, 30860; MetaNetX MNXR102040.
- DITP(4-) + H2O -> DIMP C10H12N4O7P + H+ + Diphosphate in the cytosol. Nucleoside triphosphate pyrophosphorylase (ditp) (EC 3.6.1.66, 3.6.1.-), encoded by rdgB. Rhea 28343, 28342; KEGG R03531; MetaNetX MNXR102050.
- DIMP C10H12N4O7P + H2O -> Deoxyinosine + Phosphate in the cytosol. 5'-nucleotidase (dIMP), encoded by yfbR or surE. Rhea 29386, 29384; MetaNetX MNXR102031.
- DATP + H2O -> DAMP + H+ + Diphosphate in the cytosol. Nucleoside triphosphate pyrophosphorylase (datp) (EC 3.6.1.19, 3.6.1.9), encoded by ECOK1_3155 or nudB. Rhea 28336, 28337; MetaNetX MNXR97173.
- DAMP + H2O -> Deoxyadenosine + Phosphate in the cytosol. 5'-nucleotidase (dAMP) (EC 3.1.3.5, 3.1.3.89), encoded by yfbR or surE. Rhea 29371, 29374; KEGG R02088; MetaNetX MNXR102036.
- Deoxyadenosine + H2O + H+ -> Deoxyinosine + Ammonium in the cytosol. Deoxyadenosine deaminase (EC 3.5.4.4), encoded by add. Rhea 28193, 28190; KEGG R02556; MetaNetX MNXR97076.
- ADP + Glutaredoxin (reduced) -> DADP + Glutaredoxin (oxidized) + H2O in the cytosol. Ribonucleoside-diphosphate reductase (ADP) (glutaredoxin), encoded by (grxB and (nrdE and nrdF)) or (grxC and (nrdE and nrdF)) or (ECOK1_1773 and (nrdE and nrdF)) or (grxA and (nrdE and nrdF)). MetaNetX MNXR104061.
- GDP + Reduced thioredoxin -> DGDP + H2O + Oxidized thioredoxin in the cytosol. Ribonucleoside-diphosphate reductase (GDP) (EC 1.17.4.1), encoded by ((nrdA and nrdB) and trx) or ((nrdA and nrdB) and ECOK1_2926). KEGG R02019; MetaNetX MNXR104062.
- ATP + DGMP <-> ADP + DGDP in the cytosol. Deoxyguanylate kinase (dGMP:ATP) (EC 2.7.4.13, 2.7.4.12, 2.7.4.8), encoded by gmk. Rhea 12697, 12699; KEGG R02090; MetaNetX MNXR97320.
- ATP + DGDP <-> ADP + DGTP in the cytosol. Nucleoside-diphosphate kinase (ATP:dGDP) (EC 2.7.4.6), encoded by adk or ndk. Rhea 27692, 27690; KEGG R01857; MetaNetX MNXR96118.
- DGTP + H2O -> DGMP + H+ + Diphosphate in the cytosol. Nucleoside triphosphate pyrophosphorylase (dgtp) (EC 3.6.1.-, 3.6.1.19, 3.6.1.9), encoded by mutT or ECOK1_3155. Rhea 28364, 28363; KEGG R01855; MetaNetX MNXR102049.
- DGMP + H2O -> Deoxyguanosine + Phosphate in the cytosol. 5'-nucleotidase (dGMP) (EC 3.1.3.5, 3.1.3.89), encoded by yfbR or surE. Rhea 29382, 29380; KEGG R01968; MetaNetX MNXR102038.
- DGTP + H2O -> Deoxyguanosine + Inorganic triphosphate in the cytosol. Nucleoside triphosphate tripolyhydrolase (EC 3.1.5.1), encoded by dgt. Rhea 15196, 15195; KEGG R01856; MetaNetX MNXR102057.
- GDP + Glutaredoxin (reduced) -> DGDP + Glutaredoxin (oxidized) + H2O in the cytosol. Ribonucleoside-diphosphate reductase (GDP) (glutaredoxin), encoded by (grxA and (nrdE and nrdF)) or (grxC and (nrdE and nrdF)) or (grxB and (nrdE and nrdF)) or (ECOK1_1773 and (nrdE and nrdF)). MetaNetX MNXR104063.
- Reduced thioredoxin + UDP -> DUDP + H2O + Oxidized thioredoxin in the cytosol. Ribonucleoside-diphosphate reductase (UDP) (EC 1.17.4.1), encoded by ((nrdA and nrdB) and trx) or ((nrdA and nrdB) and ECOK1_2926). KEGG R02018; MetaNetX MNXR104066.
- Glutaredoxin (reduced) + UDP -> DUDP + Glutaredoxin (oxidized) + H2O in the cytosol. Ribonucleoside-diphosphate reductase (UDP) (glutaredoxin), encoded by (grxA and (nrdE and nrdF)) or (grxB and (nrdE and nrdF)) or (grxC and (nrdE and nrdF)) or (ECOK1_1773 and (nrdE and nrdF)). MetaNetX MNXR104067.
- ATP + 2 Flavodoxin reduced + 2 H+ -> DATP + 2 Flavodoxin semi oxidized + H2O in the cytosol. Ribonucleoside-triphosphate reductase (ATP) (flavodoxin), encoded by (fldA and fpr and nrdD and nrdG) or (fldB and fpr and nrdD and nrdG) or (fldA and nrdD) or (fldB and nrdD). MetaNetX MNXR104072.
- 2 Flavodoxin reduced + GTP + 2 H+ -> DGTP + 2 Flavodoxin semi oxidized + H2O in the cytosol. Ribonucleoside-triphosphate reductase (GTP) (flavodoxin), encoded by (fldA and fpr and nrdD and nrdG) or (fldB and fpr and nrdD and nrdG) or (fldA and nrdD) or (fldB and nrdD). MetaNetX MNXR104075.

Subsystem: Nucleotide Salvage Pathway